MIR7977 (Homo sapiens): relations recorded in Comparative Toxicogenomics Database

MIR7977 is affected by Licochalcone B [PMID 33647349]; paracetamol [PMID 28545106].